MNXR187127: reaction in the MetaNetX namespace

Reaction: 2 S-adenosyl-L-homocysteine (MNXM1102167) + 3-hydroxy-4-methyl-anthranilate pentapeptide lactone (MNXM164228) + 3 ADP (MNXM40333) + ACP (MNXM740696) + 3 phosphate (MNXM9) = L-proline (MNXM114) + 2 S-adenosyl-L-methionine (MNXM1363767) + a 3-hydroxy-4-methyl-anthranilyl-L-threonyl-D-valyl-[AcmD acyl-carrier protein] (MNXM164427) + L-valine (MNXM199) + glycine (MNXM29) + 3 ATP (MNXM3)
Not balanced or not checked.
Compounds:
- S-adenosyl-L-homocysteine (MNXM1102167; chebi:57856), C14H20N6O5S, charge 0, SMILES NC1=NC=NC2=C1N=CN2[C@@H]1O[C@H](CSCC[C@H]([NH3+])C(=O)[O-])[C@@H](O)[C@H]1O
- 3-hydroxy-4-methyl-anthranilate pentapeptide lactone (MNXM164228; metacycM:CPD-18437), C31H46N6O8, charge 0, SMILES CC1=CC=C(C(=O)N[C@@H]2C(=O)N[C@H](C(C)C)C(=O)N3CCC[C@H]3C(=O)N(C)CC(=O)N(C)[C@@H](C(C)C)C(=O)O[C@@H]2C)C(N)=C1O
- ADP (MNXM40333; chebi:456216), C10H12N5O10P2, charge -3, SMILES NC1=NC=NC2=C1N=CN2[C@@H]1O[C@H](COP(=O)([O-])OP(=O)([O-])[O-])[C@@H](O)[C@H]1O
- ACP (MNXM740696; seedM:cpd11493)
- phosphate (MNXM9; chebi:43474), HO4P, charge -2, SMILES [H]OP(=O)([O-])[O-]
- L-proline (MNXM114; chebi:60039), C5H9NO2, charge 0, SMILES O=C([O-])[C@@H]1CCC[NH2+]1
- S-adenosyl-L-methionine (MNXM1363767; chebi:59789), C15H23N6O5S, charge 1, SMILES C[S+](CC[C@H]([NH3+])C(=O)[O-])C[C@H]1O[C@@H](N2C=NC3=C2N=CN=C3N)[C@H](O)[C@@H]1O
- a 3-hydroxy-4-methyl-anthranilyl-L-threonyl-D-valyl-[AcmD acyl-carrier protein] (MNXM164427; metacycM:4-MHA-THR-VAL-AcmD-Proteins), C31H48N6O13PS*2, charge -1, SMILES [*]N[C@@H](COP(=O)([O-])OCC(C)(C)[C@@H](O)C(=O)NCCC(=O)NCCSC(=O)[C@H](NC(=O)[C@@H](NC(=O)C1=C(N)C(O)=C(C)C=C1)[C@@H](C)O)C(C)C)C([*])=O
- L-valine (MNXM199; chebi:57762), C5H11NO2, charge 0, SMILES CC(C)[C@H]([NH3+])C(=O)[O-]
- glycine (MNXM29; chebi:57305), C2H5NO2, charge 0, SMILES [NH3+]CC(=O)[O-]
- ATP (MNXM3; chebi:30616), C10H12N5O13P3, charge -4, SMILES NC1=NC=NC2=C1N=CN2[C@@H]1O[C@H](COP(=O)([O-])OP(=O)([O-])OP(=O)([O-])[O-])[C@@H](O)[C@H]1O

The same reaction in each source database:
- ModelSEED rxn46871: 3 ATP + 2 S-Adenosyl-L-methionine + Glycine + L-Proline + L-Valine + 4-MHA-THR-VAL-AcmD-Proteins = 3 ADP + 3 Phosphate + 2 S-Adenosyl-homocysteine + 5 H+ + ACP + 3-hydroxy-4-methyl-anthranilate pentapeptide lactone
